Glucocorticoid-mediated neuroinflammation and cellular dysfunction in PTSDThis schematic outlines the downstream effects of stress-induced HPA axis activation on cellular and molecular processes in PTSD
Post-traumatic stress disorder and cardiometabolic dysfunction: Molecular mechanisms and therapeutic targets. Juhyun Song, et al. iScience. 2026 Apr 17;29(4). PMC13090624, F3

Glucocorticoid-mediated neuroinflammation and cellular dysfunction in PTSDThis schematic outlines the downstream effects of stress-induced HPA axis activation on cellular and molecular processes in PTSD. Stress initiates the cascade by stimulating the hypothalamus to release corticotropin-releasing hormone (CRH), which signals the anterior pituitary to secrete adrenocorticotropic hormone (ACTH). ACTH then stimulates the adrenal cortex to release glucocorticoids. While glucocorticoids exert a standard negative feedback loop (−) on the HPA axis to regulate the stress response, their elevated levels in this context exert a positive, stimulatory effect (+) on several pathological pathways in the brain. Specifically, glucocorticoids drive a cascade of inflammation and altered neurogenesis, characterized by an increased general inflammatory response, inhibition of neutrophil activation, impaired neurogenesis, and altered consolidation of extinction memory. Furthermore, this pathway leads to cellular distress, including mitochondrial dysfunction in neurons, excessive production of reactive oxygen species (ROS) in both neurons and glia, and the prominent activation of microglia. ACTH, adrenocorticotropic hormone; CRH, corticotropin-releasing hormone; HPA axis, hypothalamic-pituitary-adrenal axis; PTSD, post-traumatic stress disorder; ROS, reactive oxygen species; (+), stimulatory effect/positive regulation; (−), inhibitory effect/negative feedback

Candidate Homo sapiens genes, from OCR of the figure and alias matching: CRH
